Reaction: GDP (MNXM1103285) + a [protein with EGF-like domain]-3-O-alpha-L-fucosy-(L-serine/L-threonine) (MNXM1562860) + H(+) (MNXM1) = GDP-beta-L-fucose (MNXM1364176) + a [protein with EGF-like domain]-(L-serine/L-threonine) (MNXM1562863)
Mass and charge balanced.
Compounds:
- GDP (MNXM1103285; chebi:58189), C10H12N5O11P2, charge -3, SMILES NC1=NC2=C(N=CN2[C@@H]2O[C@H](COP(=O)([O-])OP(=O)([O-])[O-])[C@@H](O)[C@H]2O)C(=O)N1
- a [protein with EGF-like domain]-3-O-alpha-L-fucosy-(L-serine/L-threonine) (MNXM1562860; metacycM:EGF-Domain-Protein-Fuc-Ser-Thr), C9H14NO6*3, charge 0, SMILES [*]N[C@H](C([*])=O)C([*])O[C@@H]1O[C@@H](C)[C@@H](O)[C@@H](O)[C@@H]1O
- H(+) (MNXM1; mnx:PROTON), H, charge 1, SMILES [H+]
- GDP-beta-L-fucose (MNXM1364176; chebi:57273), C16H23N5O15P2, charge -2, SMILES C[C@@H]1O[C@H](OP(=O)([O-])OP(=O)([O-])OC[C@H]2O[C@@H](N3C=NC4=C3N=C(N)NC4=O)[C@H](O)[C@@H]2O)[C@@H](O)[C@H](O)[C@@H]1O
- a [protein with EGF-like domain]-(L-serine/L-threonine) (MNXM1562863; metacycM:EGF-Domain-Protein-L-Ser-Thr), C3H4NO2*3, charge 0, SMILES [*]N[C@H](C([*])=O)C([*])O

The same reaction in each source database:
- MetaCyc: GDP-beta-L-fucose + a [protein with EGF-like domain]-(L-serine/L-threonine) => GDP + a [protein with EGF-like domain]-3-O-alpha-L-fucosy-(L-serine/L-threonine) + H+

Names: peptide-O-fucosyltransferase
EC numbers: 2.4.1.221 (peptide-O-fucosyltransferase)
Source identifiers: MetaCyc RXN-22955
MetaNetX MNXR199674
